MNXR192074: D-Galactose:NAD+ 1-oxidoreductase

Reaction: NADH (MNXM10) + H(+) (MNXM1) + D-galactono-1,4-lactone (MNXM3005) = alpha-D-galactose (MNXM1364486) + NAD(+) (MNXM8)
Mass and charge balanced.
EC numbers: 1.1.1.48 (D-galactose 1-dehydrogenase)

The same reaction in each source database:
- ModelSEED rxn15125 (D-Galactose:NAD+ 1-oxidoreductase; R01094): NAD + alpha-D-Galactose = NADH + H+ + D-Galactono-1,4-lactone
